Relations of Homo sapiens NT5C2 in PathBank, through Pathway Commons
These relations were computed from reaction records, so a cited paper may support only one of the underlying steps.

NT5C2 catalyses a step that follows the step catalysed by FBP1; MAPK1; MAPK11; MAPK8; MINPP1; PPP1CA; PRKACB; SLC35A2.